Text mining of the figure suggests these Homo sapiens genes: GNB3, ACE, CYP11B2

Caption: Major pharmacologic therapies which improve survival in heart failure in white boxes: beta blockers, ACE inhibitors, ARBs (angiotensin receptor blockers) and Aldo (aldosterone) receptor antagonists all act on RAAS. In grey boxes are major genetic polymorphisms which influence outcomes and the impact of therapy including β1Arg389, G protein β 3 subunit (GNB3 T haplotype linked to low plasma renin), ACE D/I (deletion/Insertion) and aldosterone synthase (CYP11B2) promoter
Paper: Genomic Variation and Neurohormonal Intervention in Heart Failure. Dennis M McNamara. Heart Fail Clin. ;6(1):35-43. PMC3421049, F1
Pathway figure: Genomic Variation and Neurohormonal Intervention in Heart Failure
